Organism: Pseudomonas aeruginosa PAO1
Location: Cytoplasmic Membrane
Specific function: protein binding

Protein: hypothetical protein (PA0319)